Reaction: 6-O-methyl-N-deacetylipecoside glucohydrolase
KEGG reaction R13254

Equation:
6-O-Methyl-N-deacetylipecoside + H2O <=> 6-O-Methyl-N-deacetylipecoside aglycone + D-Glucose

Compounds:
* H2O (C00001, H2O)
* D-Glucose (C00031, C6H12O6)
* 6-O-Methyl-N-deacetylipecoside (C22883)
* 6-O-Methyl-N-deacetylipecoside aglycone (C22884)

Substrate-product pairs:
* 6-O-Methyl-N-deacetylipecoside / 6-O-Methyl-N-deacetylipecoside aglycone (RC00049)

Enzymes:
* ipecoside beta-D-glucosidase (EC 3.2.1.220)

References:
* Nomura T et al. The new beta-D-glucosidase in terpenoid-isoquinoline alkaloid biosynthesis in Psychotria ipecacuanha. J Biol Chem 283:34650-9 (2008) PMID:18927081
